Pyruvate metabolism in Escherichia coli C
Subsystem of iEC1344_C, a genome-scale metabolic model of Escherichia coli C. It holds 11 reactions and 40 genes.
The model file names no subsystems; reactions are grouped by the subsystem or pathway that their identifiers have in BiGG, VMH, KEGG or MetaCyc, so a group may be only a fragment of its pathway.

1. Acetate kinase, EC 2.7.2.15, 2.7.2.1
   Acetate + ATP <-> Acetyl phosphate + ADP  (cytosol)
   Genes: Deleted or AckA or PurT

2. Phosphotransacetylase, EC 2.3.1.8
   Acetyl-CoA + Phosphate <-> Acetyl phosphate + Coenzyme A  (cytosol)
   Genes: Pta or EutD

3. Acetyl-CoA synthetase, EC 6.2.1.1
   Acetate + ATP + Coenzyme A -> Acetyl-CoA + AMP + Diphosphate  (cytosol)
   Genes: Acs

4. Acetaldehyde dehydrogenase (acetylating), EC 1.2.1.10
   Acetaldehyde + Coenzyme A + Nicotinamide adenine dinucleotide <-> Acetyl-CoA + H+ + Nicotinamide adenine dinucleotide - reduced  (cytosol)
   Genes: MhpF or AdhE

5. Pyruvate synthase
   Coenzyme A + 2 Flavodoxin semi oxidized + Pyruvate <-> Acetyl-CoA + CO2 + 2 Flavodoxin reduced + H+  (cytosol)
   Genes: (FldA and YdbK) or (FldB and YdbK)

6. Alcohol dehydrogenase (ethanol), EC 1.1.1.71, 1.1.1.1
   Ethanol + Nicotinamide adenine dinucleotide <-> Acetaldehyde + H+ + Nicotinamide adenine dinucleotide - reduced  (cytosol)
   Genes: AdhP or AdhE or FrmA

7. D-lactate dehydrogenase, EC 1.1.1.28
   D-Lactate + Nicotinamide adenine dinucleotide <-> H+ + Nicotinamide adenine dinucleotide - reduced + Pyruvate  (cytosol)
   Genes: Dld or LdhA

8. Pyruvate formate lyase, EC 2.3.1.54
   Coenzyme A + Pyruvate -> Acetyl-CoA + Formate  (cytosol)
   Genes: (PflA and PflB) or (PflA and TdcE) or (PflD and PflC) or ((PflA and PflB) and YfiD)

9. Formate-hydrogen lyase
   Formate + H+ -> CO2 + Hydrogen  (cytosol)
   Genes: (FdhF and (HyfA and HyfB and HyfC and HyfD and HyfE and HyfF and HyfG and HyfH and HyfI and HyfJ)) or (FdhF and (HycG and HycF and HycE and HycD and HycC and HycB)) Closed in the default model.

10. Pyruvate decarboxylase, EC 4.1.1.1
   H+ + Pyruvate -> Acetaldehyde + CO2  (cytosol)
   Genes: YgdH

11. Oxaloacetate decarboxylase, EC 4.1.1.3, 1.1.1.38, 1.1.1.40
   H+ + Oxaloacetate -> CO2 + Pyruvate  (cytosol)
   Genes: Eda

Genes: MhpF, AdhE, Deleted, AckA, PurT, Acs, AdhP, FrmA, FdhF, HyfA, HyfB, HyfC, HyfD, HyfE, HyfF, HyfG, HyfH, HyfI, HyfJ, HycG, HycF, HycE, HycD, HycC, HycB, Dld, LdhA, Eda, PflA, PflB, TdcE, PflD, PflC, YfiD, Pta, EutD, FldA, YdbK, FldB, YgdH